Gene expression changes observed in Sema3A signaling pathway
Analysis of gene expression during neurite outgrowth and regeneration. Moriah L Szpara, et al. BMC Neurosci. 2007;8:100-100. PMC2245955, Figure 5

Gene expression changes observed in Sema3A signaling pathway. Model of Sema3A signaling pathway, colored by GenMAPP to depict under-representation of genes changed during Sema3A exposure, as compared to the number changed during neurite outgrowth in vitro. Criteria for changed genes are the same as for the microarray analysis. Genes on the MAPP include both validated interaction partners from the literature as well as their homologs. Gene names are listed in Additional file .

Candidate Homo sapiens genes, from OCR of the figure and alias matching: SEMA3A, SEMA3B, SEMA5A, SEMA3C, SEMA5B, SEMA3D, SEMA6A, SEMA3E, SEMA6B, SEMA3F, SEMA6C, L1CAM, SEMA4A, SEMA6D, PLXNA1, SEMA4B, SEMA7A, PLXNA2, SEMA4C, PLXNA3, SEMA4D, PLXNA4, NRP2, SEMA4F, NETO1, SEMA4G, NETO2, ACTA1, ACTA2, ACTC1, ACTB, MICAL1, RND1, ACTG2, MICAL2, ROCK1, PAK1, TUBA8, MICAL3, GIPC1, RHOD, LIMK1, ARPC1A, ARPC1B, RHOA, FES, WASL, TUBB3, RAC1, FYN, DPYSL2, MYLK, ARPC2, RAC2, GSK3B, DPYSL3, ARPC3, RAC3, CDK5, DPYSL4, CRMP1, TUBD1, ARPC4, CDC42, TUBG1, TUBG2, ARPC5, ARPC5L
